An enzyme

## Reaction
* neamine + 5-phospho-alpha-D-ribose 1-diphosphate = 5''-phosphoribostamycin + diphosphate

## Reactions in KEGG
* 5-Phospho-alpha-D-ribose 1-diphosphate + Neamine <=> Diphosphate + 5''-Phosphoribostamycin (R08898)

## Substrates
* neamine; 5-phospho-alpha-D-ribose 1-diphosphate

## Products
* 5''-phosphoribostamycin; diphosphate

## Pathways
* Neomycin, kanamycin and gentamicin biosynthesis (map00524)
* Biosynthesis of secondary metabolites (map01110)

Name of this enzyme: neamine phosphoribosyltransferase
EC 2.4.2.49
Class: Transferases > Glycosyltransferases > Pentosyltransferases
Systematic name: neamine:5-phospho-alpha-D-ribose 1-diphosphate phosphoribosyltransferase
Also called: btrL (gene name); neoM (gene name)

## Comment
* Involved in the biosynthetic pathways of several clinically important aminocyclitol antibiotics, including ribostamycin, neomycin and butirosin. The enzyme requires a divalent metal ion, optimally Mg2+, Ni2+ or Co2+.

## Orthologs
* neamine phosphoribosyltransferase (btrL, neoM, K13554)

## History
* EC 2.4.2.49 created 2013

## References
* Kudo F et al. Unique O-ribosylation in the biosynthesis of butirosin. Bioorg Med Chem 15:4360-8 (2007) PMID:17482823
